MPE1 (SGD:S000001542)
Organism: Saccharomyces cerevisiae S288C
Type: Gene Ontology causal activity model

Annotated activities:
- MPE1 acts in protein polyubiquitination (input YSH1) [PMID 32009536]
- MPE1 acts in protein ubiquitination [PMID 25135474]
- MPE1 acts in protein ubiquitination (input PAP1) [PMID 25135474]
- MPE1 has pre-mRNA binding [PMID 25135474]
- MPE1 has ubiquitin protein ligase activity; input YSH1 [PMID 32009536]
- MPE1 has zinc ion binding [PMID 30358795]
Other statements:
- MPE1 (located in cytosol) [PMID 22932476]
- MPE1 (located in nucleus) [PMID 22932476]
- MPE1 (part of mRNA cleavage and polyadenylation specificity factor complex) [PMID 12819204]